Reaction: 1-octadecanoyl-2-5,8,11,14,17-eicosapentaenoyl-sn-glycerol-3-phosphate (MNXM1093551) + choline (MNXM90) = Phosphatidylcholine(18:0/20:5(5Z,8Z,11Z,14Z,17Z)) (MNXM1093759) + H2O (WATER)
Not balanced or not checked.

The same reaction in each source database:
- BiGG: Choline C5H14NO + H+ + 1-octadecanoyl-2-5,8,11,14,17-eicosapentaenoyl-sn-glycerol-3-phosphate = H2O H2O + Phosphatidylcholine(18:0/20:5(5Z,8Z,11Z,14Z,17Z))

Names: Phospholipase D (18:0/20:5(5Z,8Z,11Z,14Z,17Z)) (phosphatidylcholine)

Source identifiers: BiGG PLDPC_STC_EPA_c
MetaNetX MNXR162172
